Pathway figure: Redox signaling at invasive microdomains in cancer cells
Paper: Redox signaling at invasive microdomains in cancer cells. Begoña Díaz, et al. Free Radic Biol Med. ;52(2):247-256. PMC3272498, F4
Candidate Homo sapiens genes, from OCR of the figure and alias matching: CYBA, SRC, PTPN12

Caption: An active invadopodia NADPH oxidase complex containing a Tks protein family as an organizer generates ROS (dots) that locally amplify the tyrosine-phosphorylation signal initiated by Src-dependent phosphorylation of Tks proteins. The intensity and/or duration of the Tks tyrosine phosphorylation could be modulated by ROS through direct activation of Src or by inactivation of the phosphatase PTP-PEST, which may in turn dephosphorylate Src or Tks organizers. Dashed lines with question marks denote putative interactions.
